# HrcA regulon

Organism: Acetobacter pasteurianus IFO 3283-01
Source: RegPrecise 3
Regulator type: Transcription factor
Regulation mode: repressor
Size: 2 genes in 1 operons
Method: comparative genomics reconstruction; positions are relative to the first gene's start codon

Regulated operons:
- groS-groL. Site: CTGGCACTCCCGGGGTGGGAGTGCTAA at -41 (score 7.2). Genes: groS (APA01_17860): Heat shock protein 60 family co-chaperone GroES; groL (APA01_17870): Heat shock protein 60 family chaperone GroEL.

Biological process: Heat shock response
Effector: Heat shock
Regulator family: HrcA
Regulator locus tag: APA01_00640
Regulog: HrcA - Rhodospirillales
